PALLD
Organism: Homo sapiens
Identifier: Q8WX93
Protein name: Palladin

Regulation collected from pathway and interaction resources:
- AKT1 (RAC-alpha serine/threonine-protein kinase) acts on PALLD [HPRD, PhosphoSite, SIGNOR, dbPTM, iPTMnet, phosphoELM; PMID 20471940, 17081983, 18669648]
- ATM (Serine-protein kinase ATM) acts on PALLD [SPIKE; PMID 17525332]
- MAPK3 (Mitogen-activated protein kinase 3) acts on PALLD [PhosphoSite, iPTMnet; PMID 22216253]
- Signalling regulators without a cited paper, each acts on PALLD: AKT2, MAPK1 [iPTMnet]; CDK1 [HPRD, PhosphoSite, iPTMnet, phosphoELM]
- Signalling regulators without a cited paper, each activates PALLD: TGFB1 [Wang]
- FOXP3 (Forkhead box protein P3) regulates transcription of PALLD [HTRIdb; PMID 20554955]
- Phosphorylation at Ser641 by CDK1 [HPRD, PhosphoSite, phosphoELM]
- Phosphorylation at Ser688 by MAPK3 [PhosphoSite]
- Phosphorylation at Ser766 by CDK1 [PhosphoSite]
- Phosphorylation at Ser808 by MAPK3 [PhosphoSite]
- Phosphorylation at Ser911 by AKT1 [HPRD, PhosphoSite, phosphoELM]
- Phosphorylation at Ser1118 by AKT1 [PhosphoSite, SIGNOR, dbPTM; PMID 20471940, 17081983, 18669648]
- Binding partners, no direction known: ACTN1 [Adhesome, HPRD, Wang; PMID 15147863, 16125169]; EZR [Adhesome, HPRD, Lit-BM-17, Wang; PMID 1159819, 11598191]; HOMER2 [HINT, HuRI; PMID 33961781]; HOMER3 [HINT, HuRI; PMID 33961781]; ITGB5 [Adhesome, HPRD; PMID 16355270]; LASP1 [Adhesome, Wang; PMID 16492705]; PFN1 [Adhesome, Wang; PMID 16367745]; SORBS2 [Adhesome, Lit-BM-17, Wang; PMID 16125169]; VASP [Adhesome, Wang; PMID 14983521]

Intercellular roles and location: intracellular, intracellular intercellular related